Coq6, coenzyme Q6 homolog (yeast) (Mus musculus)

Lipid-related gene in the LIPID MAPS Proteome Database (LMP005117). Gene ID 217707. UniProt Q8R1S0.

Synonyms: 5930427M12Rik; AW742344
Map Location: 12 D1 12
EC Number: 1.14.13.-
Cofactor: Name=FAD; Xref=ChEBI:CHEBI:57692; Evidence={ECO:0000305};
Pathway: Cofactor biosynthesis; ubiquinone biosynthesis.
Similarity: Belongs to the UbiH/COQ6 family. {ECO:0000305}.
Subcellular Location: Golgi apparatus {ECO:0000269 PubMed:21540551}. Cell projection {ECO:0000250}. Note=Localizes to podocyte cell processes. {ECO:0000250}.
Subunit: Interacts with ADCK4 and COQ7. {ECO:0000250}.
Tissue Specificity: Expressed in the kidney, in podocytes. {ECO:0000269 PubMed:21540551}.
KEGG pathways: Ubiquinone and other terpenoid-quinone biosynthesis
GO function: flavin adenine dinucleotide binding (IEA); oxidoreductase activity, acting on paired donors, with incorporation or reduction of molecular oxygen, NAD(P)H as one donor, and incorporation of one atom of oxygen (IEA)
GO process: ubiquinone biosynthetic process (IEA)
GO component: cell projection (IEA); Golgi apparatus (IEA); mitochondrion (IDA)
Domains: Aromatic-ring hydroxylase-like; Monooxygenase, FAD-binding; Ubiquinone biosynthesis hydroxylase, UbiH/UbiF/UbiI/COQ6; Ubiquinone biosynthesis hydroxylase, UbiH/UbiF/VisC/COQ6, conserved site; Ubiquinone biosynthesis monooxygenase, COQ6-type